MNXR186139: reaction in the MetaNetX namespace

Reaction: NADH + a 4-(hydroxymethyl)-3-(5-alkanoyl)-5H-furan-2-one = an A-factor type gamma-butyrolactone + NAD(+)
Not balanced or not checked.
EC numbers: 1.3.1.M14

The same reaction in each source database:
- MetaCyc RXN-18650: an A-factor type gamma-butyrolactone + NAD+ <= a 4-(hydroxymethyl)-3-(5-alkanoyl)-5H-furan-2-one + NADH + H+
- ModelSEED rxn45155: NAD + A-factor-type-lactones = NADH + H+ + CPD-19940
